CPLX0-7605 (cpd29117) in ModelSEED biochemistry

Formed in:
- Pyruvate + PD04099 <=> CPLX0-7605 (rxn28679)
Consumed in:
- Glyoxalate + CPLX0-7605 <=> CPLX0-7606 (rxn28680)